# DLG3-DLG4-PTK2B complex

Organism: Homo sapiens
Source: CORUM
Cell line: HEK293 cells
Purification: interaction detection method; gst pull down
Reference: PMID 12576483

The protein-tyrosine kinase Pyk2/Ptk2b, an activator of Src, plays a critical role in the regulation of N-methyl-D-aspartate-type glutamate (NMDA) receptor activity and function. At hippocampal synapses, induction of long term potentiation requires the Pyk2-Src signaling pathway, which upregulates the activity of NMDA receptors. The interaction of Pyk2 to NMDA receptor is mediated by PSD95/Dlg4 and its homolog SAP102/Dlg3. Both proteins colocalize with Pyk2 at postsynaptic dendritic spines in rat cerebral cortex. In human HEK293 cells Pyk2 interaction with PSD95 and SAP102does not require the NMDA receptor and might be direct (PMID: 12576483).

Subunits (3):
- DLG3 (discs large MAGUK scaffold protein 3): Disks large homolog 3
- DLG4 (discs large MAGUK scaffold protein 4): Disks large homolog 4
- PTK2B (protein tyrosine kinase 2 beta): Protein-tyrosine kinase 2-beta

Synonyms: PSD95-PYK2-SAP102 complex
Functions: dendritic spine; postsynaptic density protein 95 clustering; regulation of long-term synaptic potentiation
Drugs: Lorlatinib impacts focal adhesion signaling and shows polypharmacology in ROS1+ lung cancer by targeting ROS1 and PYK2 (PMID: 37848034).
